Gluconeogenesis 2 (Mouse)
Organism: Mus musculus
Type: Gene Ontology causal activity model
Sourced from: Sourced from: gomodel:R-HSA-70263
Gene products: Aldoc, Eno1, Fbp1, G6pc1, G6pc3, Gapdh, Gpi1, Pck2, Pcx, Pgam1, Pgk1, Slc37a4, Tpi1

Activities in causal order:
1. pyruvate carboxylase activity, enabled by Pcx [mutant phenotype: PMID 31006591]
   occurs in: mitochondrial matrix [PMID 26767982]
   part of: gluconeogenesis [PMID 10938127]
   provides input for step 2 (Pck2 phosphoenolpyruvate carboxykinase (GTP) activity)

2. phosphoenolpyruvate carboxykinase (GTP) activity, enabled by Pck2 [direct assay: PMID 23466304]
   occurs in: mitochondrial matrix [PMID 23466304]
   part of: gluconeogenesis [PMID 23466304, PMID 24497630]
   provides input for step 3 (tricarboxylic acid transmembrane transporter activity)

3. tricarboxylic acid transmembrane transporter activity
   occurs in: mitochondrial membrane
   part of: gluconeogenesis
   provides input for step 4 (Eno1 phosphopyruvate hydratase activity)

4. phosphopyruvate hydratase activity, enabled by Eno1 [mutant phenotype: PMID 30679508]
   occurs in: cytosol
   part of: gluconeogenesis [PMID 30679508]
   provides input for step 5 (Pgam1 phosphoglycerate mutase activity)

5. phosphoglycerate mutase activity, enabled by Pgam1 [direct assay: PMID 11250083]
   occurs in: cytosol
   part of: gluconeogenesis [PMID 24958256]
   provides input for step 6 (Pgk1 phosphoglycerate kinase activity)

6. phosphoglycerate kinase activity, enabled by Pgk1 [direct assay: PMID 4817529]
   occurs in: cytosol [PMID 4262895]
   part of: gluconeogenesis [PMID 19643083]
   provides input for step 7 (Gapdh glyceraldehyde-3-phosphate dehydrogenase (NAD+) (phosphorylating) activity)

7. glyceraldehyde-3-phosphate dehydrogenase (NAD+) (phosphorylating) activity, enabled by Gapdh [direct assay: PMID 28258188]
   occurs in: cytosol
   part of: gluconeogenesis [PMID 28258188]
   provides input for step 9 (Aldoc fructose-bisphosphate aldolase activity); step 8 (Tpi1 triose-phosphate isomerase activity)

8. triose-phosphate isomerase activity, enabled by Tpi1 [direct assay: PMID 19289113]
   occurs in: cytosol
   part of: gluconeogenesis [PMID 31891762]
   provides input for step 9 (Aldoc fructose-bisphosphate aldolase activity)

9. fructose-bisphosphate aldolase activity, enabled by Aldoc [direct assay: PMID 4337889]
   occurs in: cytosol
   part of: gluconeogenesis [PMID 24958256]
   provides input for step 10 (Fbp1 fructose 1,6-bisphosphate 1-phosphatase activity)

10. fructose 1,6-bisphosphate 1-phosphatase activity, enabled by Fbp1 [mutant phenotype: PMID 30150719]
   occurs in: cytosol
   part of: gluconeogenesis [PMID 30150719]
   provides input for step 11 (Gpi1 glucose-6-phosphate isomerase activity)

11. glucose-6-phosphate isomerase activity, enabled by Gpi1 [direct assay: PMID 6986434]
   occurs in: cytosol [PMID 6986434]
   part of: gluconeogenesis [PMID 31891762]
   provides input for step 12 (Slc37a4 glucose 6-phosphate:phosphate antiporter activity)

12. glucose 6-phosphate:phosphate antiporter activity, enabled by Slc37a4 [genetic interaction, sequence orthology: PMID 17006547, PMID 18337460]
   occurs in: endoplasmic reticulum membrane [PMID 17006547]
   part of: gluconeogenesis [PMID 28973635]
   provides input for step 14 (G6pc1 glucose-6-phosphatase activity); step 13 (G6pc3 glucose-6-phosphatase activity)

13. glucose-6-phosphatase activity, enabled by G6pc3 [direct assay: PMID 15661744]
   occurs in: endoplasmic reticulum [PMID 15661744]
   part of: gluconeogenesis [PMID 15661744]

14. glucose-6-phosphatase activity, enabled by G6pc1 [direct assay, mutant phenotype: PMID 29428299, PMID 8407995, PMID 8640227]
   occurs in: endoplasmic reticulum [PMID 8407995]
   part of: gluconeogenesis [PMID 33359667]